Kinetic measurements of one enzymatic reaction
Escherichia coli: phosphoenolpyruvate---glycerone phosphotransferase (EC 2.7.1.121), dhaK (P76015). Source: Phosphoenolpyruvate- and ATP-dependent dihydroxyacetone kinases: covalent substrate-binding and kinetic mechanism (PMID 15476397).
  forward direction

Reaction: Dihydroxyacetone + Erythrose + DhaK <-> Enzyme-ligand complex (SABIO-RK)